Padi6 (MGI:MGI:2655198)
GO-CAM causal activity model. Organism: Mus musculus, Metazoa.

Annotated activities:
- Padi6 acts causally upstream of or within cytoplasm organization (occurs in oocyte) [PMID 18599511]
- Padi6 acts causally upstream of or within regulation of translation by machinery localization (occurs in 2-cell stage embryo; primary input Rps6) [PMID 18599511]
- Padi6 acts causally upstream of or within cytoskeleton organization (occurs in oocyte) [PMID 17587491]
- Padi6 acts causally upstream of or within in utero embryonic development (occurs in oocyte) [PMID 17587491]
- Padi6 acts causally upstream of or within intracellular protein localization (occurs in oocyte; primary input Rps6) [PMID 18599511]
- Padi6 has protein binding; input Ywhaq [PMID 18463355]
Other statements:
- Padi6 (located in cytoplasm (part of oogonial cell)) [PMID 20830304]
- Padi6 (located in cytoplasm) [PMID 12654293]
- Padi6 (located in intermediate filament cytoskeleton) [PMID 12654293]